Organism: Stutzerimonas stutzeri (strain A1501) (Pseudomonas stutzeri)

Sub-pathway: dUMP from dCTP (dUTP route)
Step 2 of 2: Deoxyuridine 5'-triphosphate nucleotidohydrolase, gene dut (PST_0471), UniProt A4VGS6, EC 3.6.1.23
  dUTP + H2O = dUMP + diphosphate + H(+) [RHEA:10248]
  Cofactors: Mg(2+)
  Evidence for the pathway: by sequence model

Pathway: dUMP biosynthesis (pyrimidine metabolism) in Stutzerimonas stutzeri (strain A1501) (Pseudomonas stutzeri).
